MNXR129876: reaction in the MetaNetX namespace

Reaction: glycine (MNXM29) + glycylglycine (MNXM727715) = glycyl-glycyl-glycine (MNXM55453) + H2O (WATER)
Mass and charge balanced.
Compounds:
- glycine (MNXM29; chebi:57305), C2H5NO2, charge 0, SMILES [NH3+]CC(=O)[O-]
- glycylglycine (MNXM727715; chebi:356445), C4H8N2O3, charge 0, SMILES [NH3+]CC(=O)NCC(=O)[O-]
- glycyl-glycyl-glycine (MNXM55453; chebi:63961), C6H11N3O4, charge 0, SMILES NCC(=O)NCC(=O)NCC(=O)O
- H2O (WATER; mnx:WATER), H2O, charge 0, SMILES [H]O[H]
EC numbers: 3.4.11

The same reaction in each source database:
- SABIO-RK 10610: H2O + Gly-Gly-Gly = Glycine + Gly-Gly
